(2R)-3-sulfolactate dehydrogenase (NADP(+))
Rhea reaction RHEA:15537

Enzyme classification: EC 1.1.1.338, (2R)-3-sulfolactate dehydrogenase (NADP(+))
Equation: (2R)-3-sulfolactate + NADP(+) = 3-sulfopyruvate + NADPH + H(+)
Left side:
- (2R)-3-sulfolactate [(R)-3-sulfolactate]: CHEBI:58738; formula C3H4O6S, charge -2; SMILES O=C([O-])[C@@H](O)CS(=O)(=O)[O-]
- NADP(+) [NADP(3−)]: CHEBI:58349; formula C21H25N7O17P3, charge -3; SMILES NC(=O)c1ccc[n+]([C@@H]2O[C@H](COP(=O)([O-])OP(=O)([O-])OC[C@H]3O[C@@H](n4cnc5c(N)ncnc54)[C@H](OP(=O)([O-])[O-])[C@@H]3O)[C@@H](O)[C@H]2O)c1
Right side:
- 3-sulfopyruvate [3-sulfonatopyruvate(2−)]: CHEBI:57940; formula C3H2O6S, charge -2; SMILES O=C([O-])C(=O)CS(=O)(=O)[O-]
- NADPH [NADPH(4−)]: CHEBI:57783; formula C21H26N7O17P3, charge -4; SMILES NC(=O)C1=CN([C@@H]2O[C@H](COP(=O)([O-])OP(=O)([O-])OC[C@H]3O[C@@H](n4cnc5c(N)ncnc54)[C@H](OP(=O)([O-])[O-])[C@@H]3O)[C@@H](O)[C@H]2O)C=CC1
- H(+) [hydron]: CHEBI:15378; formula H, charge 1; SMILES [H+]
Reaction SMILES (left to right): O=C([O-])[C@@H](O)CS(=O)(=O)[O-].NC(=O)C1=CC=C[N+]([C@@H]2O[C@H](COP(=O)([O-])OP(=O)([O-])OC[C@H]3O[C@@H](N4C=NC5=C4N=CN=C5N)[C@H](OP(=O)([O-])[O-])[C@@H]3O)[C@@H](O)[C@H]2O)=C1>>O=C([O-])C(=O)CS(=O)(=O)[O-].NC(=O)C1=CN([C@@H]2O[C@H](COP(=O)([O-])OP(=O)([O-])OC[C@H]3O[C@@H](N4C=NC5=C4N=CN=C5N)[C@H](OP(=O)([O-])[O-])[C@@H]3O)[C@@H](O)[C@H]2O)C=CC1.[H+]
Status: approved, chemically balanced.
Cross-references: KEGG R07137; MetaCyc RXN-11690

Enzymes curated in Swiss-Prot (3 proteins, 3 organisms):
- Chromohalobacter israelensis (strain ATCC BAA-138 / DSM 3043 / CIP 106854 / NCIMB 13768 / 1H11) (Chromohalobacter salexigens): comC, (2R)-3-sulfolactate dehydrogenase (NADP(+)) (Q1QWN5; experimental; PMID:20007648)
- Methanothermus fervidus (strain ATCC 43054 / DSM 2088 / JCM 10308 / V24 S): mdh, L-sulfolactate dehydrogenase (P16142; experimental; PMID:10850983)
- Methanothermobacter thermautotrophicus (strain ATCC 29096 / DSM 1053 / JCM 10044 / NBRC 100330 / Delta H) (Methanobacterium thermoautotrophicum): comC, L-sulfolactate dehydrogenase (O27273; by similarity)

Literature: PMID:20007648
